Pectin degradation in Brassica campestris (Field mustard)

Class: Glycan metabolism

Sub-pathway: 2-dehydro-3-deoxy-D-gluconate from pectin
Step 1 of 5: Pectinesterase/pectinesterase inhibitor, UniProt Q42608, EC 3.1.1.11
  [(1->4)-alpha-D-galacturonosyl methyl ester](n) + n H2O = [(1->4)-alpha-D-galacturonosyl](n) + n methanol + n H(+) [RHEA:22380]
  Location: Secreted, cell wall
